# CXCL12 to KSHV vGPCR signaling
KEGG network element N01251, Homo sapiens
Type: Pathogen

[Definition]
CXCL12 -| vGPCR

[Steps]
1) CXCL12 inhibits vGPCR.

[Perturbants]
K21667 (vGPCR)  vGPCR; KSHV G-protein coupled receptor

[Genes]
CXCL12; C-X-C motif chemokine ligand 12 (GeneID 6387)

[Network maps]
Cytokine-cytokine receptor interaction (viruses) (nt06150)

[Pathways]
Viral protein interaction with cytokine and cytokine receptor (hsa04061)

[Diseases]
Kaposi sarcoma (H00041)

[References]
Pontejo SM and Murphy PM. Chemokines encoded by herpesviruses. J Leukoc Biol 102:1199-1217 (2017) doi:10.1189/jlb.4RU0417-145RR
de Munnik SM et al. Modulation of cellular signaling by herpesvirus-encoded G protein-coupled receptors. Front Pharmacol 6:40 (2015) doi:10.3389/fphar.2015.00040
Vischer HF et al. Herpesvirus-encoded GPCRs: neglected players in inflammatory and proliferative diseases? Nat Rev Drug Discov 13:123-39 (2014) doi:10.1038/nrd4189
